Drug: Dehydroemetine (INN)
KEGG drug D00828
Also called: Mebadin (TN)

[Properties]
* Formula: C29H38N2O4
* Exact mass: 478.2832
* Mol weight: 478.62

[Efficacy]
* Amebicide

[Classification]
* Anatomical Therapeutic Chemical (ATC) classification > P ANTIPARASITIC PRODUCTS, INSECTICIDES AND REPELLENTS > P01 ANTIPROTOZOALS > P01A AGENTS AGAINST AMOEBIASIS AND OTHER PROTOZOAL DISEASES > P01AX Other agents against amoebiasis and other protozoal diseases > P01AX09 Dehydroemetine
* Antimicrobials > Antiparasitics > Agents against Amebiasis and other antiprotozoals > Others

[Comment]
* Same as: C07996
* ATC code: P01AX09

[Cross-references]
* CAS: 4914-30-1
* PubChem: 7847893
* LigandBox: D00828
* NIKKAJI: J8.784J
